Curated chemical-gene interactions, Comparative Toxicogenomics Database
Organism: Rattus norvegicus

The compound results in increased expression of mRNA:
- Alpl, Bglap (PMID 26968635)

The compound results in decreased expression of mRNA:
- Enpp1 (PMID 26968635)

The compound results in decreased activity of protein:
- Xdh (PMID 26968635)

Effects on cell and tissue processes:
- the compound results in increased alkaline phosphatase activity, in Osteoblasts, Cells, Cultured (PMID 26968635)
- the compound results in increased bone mineralization, in Skull, Osteoblasts, Cells, Cultured (PMID 26968635)

Compound: Oxypurinol (MeSH D010117)
